Complex: MED1-VDR complex
Species: Homo sapiens
Database: CORUM
Synonyms: TRAP220-VDR complex
Functions: nucleus; positive regulation of DNA-templated transcription; cellular response to vitamin D
Drugs: Using luciferase reporter gene experiments, it was shown that vitaminD3 increases formation and the activity of the MED1-VDR complex (PMID: 10891484).
Cell line: in vitro; NIH 3T3 cells
Purification: gst pull down
Reference: PMID 10891484

Subunits (2):
- MED1 (mediator complex subunit 1): Mediator of RNA polymerase II transcription subunit 1
- VDR (vitamin D receptor): Vitamin D3 receptor
